OptFlux repository model iCce806: Amino Sugar and Nucleotide Sugar Metabolism
Organism: an organism that the file does not name
18 reactions and 15 genes.

1. glucosamine 1 phosphate N acetyltransferase, EC 2.3.1.157
   Acetyl CoA + D Glucosamine 1 phosphate → N Acetyl D glucosamine 1 phosphate + Coenzyme A + H+  (cytosol)
   Genes: cce_2076

2. UDP N acetylglucosamine diphosphorylase, EC 2.7.7.23
   N Acetyl D glucosamine 1 phosphate + H+ + UTP → Diphosphate + UDP N acetyl D glucosamine  (cytosol)
   Genes: cce_2076

3. UDP N acetylglucosamine 2 epimerase, EC 5.1.3.14
   UDP N acetyl D glucosamine ⇌ UDP N acetyl D mannosamine  (cytosol)
   Genes: cce_3663

4. UDP N acetyl D glucosamine 2 epimerase Hydrolysis, EC 5.1.3.14
   H2O + UDP N acetyl D glucosamine ⇌ N Acetyl D mannosamine + H+ + UDP  (cytosol)
   Genes: cce_3663

5. N Acetylneuraminate pyruvate lyase, EC 4.1.3.19
   N Acetyl D mannosamine + H2O + Phosphoenolpyruvate → N Acetylneuraminate + Phosphate  (cytosol)
   Genes: cce_4481

6. N acylneuraminate cytidylyltransferase acetyl, EC 2.7.7.43
   N Acetylneuraminate + CTP → CMP N acetylneuraminate + Diphosphate  (cytosol)
   Genes: cce_0338

7. N acetyl D mannosamine kinase, EC 2.7.1.60
   N Acetyl D mannosamine + ATP → N Acetyl D mannosamine 6 phosphate + ADP + H+  (cytosol)
   Genes: cce_2522

8. N acetylmannosamine 6 phoshpate epimerase
   N Acetyl D mannosamine 6 phosphate → N Acetyl D glucosamine 6 phosphate  (cytosol)
   Genes: cce_4750

9. N acetylglucosamine 6 phosphate deacetylase, EC 3.5.1.25
   N Acetyl D glucosamine 6 phosphate + H2O → Acetate + D Glucosamine 6 phosphate  (cytosol)
   Genes: cce_4637

10. glucosamine 6 phosphate deaminase, EC 3.5.99.6
   D Glucosamine 6 phosphate + H2O → D Fructose 6 phosphate + Ammonium  (cytosol)
   Genes: cce_1331

11. phosphoglucosamine_mutase, EC 5.4.2.10
   D Glucosamine 1 phosphate ⇌ D Glucosamine 6 phosphate  (cytosol)
   Genes: cce_0707

12. UDP N acetylglucosamine 1 carboxyvinyltransferase, EC 2.5.1.7
   Phosphoenolpyruvate + UDP N acetyl D glucosamine → Phosphate + UDP N acetyl 3 O 1 carboxyvinyl D glucosamine  (cytosol)
   Genes: cce_0401

13. UDP N acetylenolpyruvoylglucosamine reductase, EC 1.1.1.158
   H+ + Nicotinamide adenine dinucleotide phosphate reduced + UDP N acetyl 3 O 1 carboxyvinyl D glucosamine → Nicotinamide adenine dinucleotide phosphate + UDP N acetylmuramate  (cytosol)
   Genes: cce_2372

14. UDP N acetylenolpyruvoylglucosamine reductase, EC 1.1.1.158
   H+ + Nicotinamide adenine dinucleotide reduced + UDP N acetyl 3 O 1 carboxyvinyl D glucosamine → Nicotinamide adenine dinucleotide + UDP N acetylmuramate  (cytosol)
   Genes: cce_2372

15. UTP glucose 1 phosphate uridylyltransferase, EC 2.7.7.9
   D Glucose 1 phosphate + H+ + UTP ⇌ Diphosphate + UDPglucose  (cytosol)

16. UDP 6 sulfo 6 deoxyglucose sulfohydrolase, EC 3.13.1.1
   H+ + Sulfite + UDPglucose ⇌ H2O + UDP 6 sulfoquinovose  (cytosol)
   Genes: cce_4571

17. UDPglucose 4 epimerase, EC 5.1.3.2
   UDPglucose ⇌ UDPgalactose  (cytosol)
   Genes: (cce_2361) or (cce_2970)

18. UDPglucose hexose 1 phosphate uridylyltransferase, EC 2.7.7.12
   alpha D Galactose 1 phosphate + UDPglucose ⇌ D Glucose 1 phosphate + UDPgalactose  (cytosol)
   Genes: cce_2932